Organism: Arabidopsis thaliana
Source: AraCyc 15.0

Reaction steps:
1. H+ + UDP-α-D-glucuronate => UDP-α-D-xylose + CO2 (EC 4.1.1.35)
   enzyme: UDP-glucuronate decarboxylase, encoded by AT2G47650.2, AT3G46440.1; evidence: computational, PMID 12481102
   enzyme: UDP-glucuronate decarboxylase//dTDP-glucose 4,6-dehydratase, encoded by AT3G62830.1; evidence: computational, experimental, PMID 12481102, 11554483
   enzyme: UDP-glucuronate decarboxylase, encoded by UXS1 (AT3G53520.4); Km UDP-α-D-glucuronate 190 µM; evidence: experimental, PMID 12481102
   enzyme: UDP-glucuronate decarboxylase, encoded by AXS1 (AT2G27860.1), AT2G28755.1; evidence: computational
   enzyme: UDP-glucuronate decarboxylase, encoded by AT1G08200.1; evidence: computational, PMID 12969423
   enzyme: UDP-glucuronate decarboxylase, gene not recorded; activated by dTMP; inhibited by dTTP, UTP, UDP, UDP-α-D-xylose; Km UDP-α-D-glucuronate 200 µM; evidence: experimental, PMID 12481102
   enzyme: UDP-xylose synthase, encoded by AT2G28760.4; evidence: computational
   enzyme: UDP-glucuronate decarboxylase, encoded by UXS3 (AT5G59290.2); inhibited by dTTP, Ca2+, UDP-α-D-xylose, Mn2+, dTDP, UTP; Km UDP-α-D-glucuronate 510 µM; evidence: experimental, PMID 12481102

Genes (9): UXS4, UXS5, AUD1, UXS1, AXS1, AXS2, UXS6, UXS3, AT2G28755

This is the pathway UDP-D-xylose biosynthesis

Identifier: PWY-4821
Synonyms: UDP-xylose biosynthesis; UDPXyl biosynthesis
Pathway class: UDP-sugar Biosynthesis
Part of: UDP-sugars interconversion
Linked pathways: UDP-α-D-xylose -> UDP-L-arabinose biosynthesis I (from UDP-xylose); UDP-α-D-glucuronate -> UDP-D-apiose biosynthesis (from UDP-D-glucuronate) -> UDP-D-galacturonate biosynthesis I (from UDP-D-glucuronate) -> UDP-α-D-glucuronate biosynthesis (from myo-inositol)
Evidence: experimental
References: PMID 15821883, 15655675, 12481102

Summary:
General Information:

UDP-xylose (UDP-Xyl) is a nucleotide sugar involved in the synthesis of diverse plant cell wall hemicellulose (xyloglucan, xylan) and minor plant metabolites. Moreover, UDP-Xyl is required for the synthesis of glycoproteins, animal proteoglycans and fungal polysaccharides (for review see [PMID 12481102]). 

This Pathway in Plants:

In plants, the biosynthesis of UDP-Xyl occurs both in the cytosol and in membrane-bound compartments. The major biosynthesis route occurs through the conversion of UDP-glucose (UDP-Glc). This conversion involves two enzymatic steps: the oxidation of UDP-Glc to UDP-glucuronate (UDP-GlcA) by a UDP-Glc dehydrogenase and the subsequent decarboxylation to UDP-Xyl by a UDP-GlcA decarboxylase. Regulation of these enzymes is important in understanding the partitioning of carbon into hemicellulose away from starch, sucrose and cellulose, which are irreversible processes. Biochemical evidence suggests that the timing of expression of UDP-Glc dehydrogenase and to some extent that of UDP-GlcA decarboxylase may control the flux of carbon into hemicellulose in vascular differentiating tissues.

Key Notes on the Enzymes:

In plants, two different types of UDP-Glc dehydrogenases have been identified so far: the first type, exemplified by the UDP-Glc dehydrogenase isolated from soybean nodules [PMID 8938413], has a unique catalytic activity towards UDP-Glc (EC 1.1.1.22); the second type exemplified by the mammalian-like tobacco dehydrogenase [PMID 15821883] has dual dehydrogenase activities towards UDP-Glc (EC 1.1.1.22) and ethanol (EC 1.1.1.1). Similarly, biochemical analysis of UDP-glucuronate decarboxylases suggests that this enzyme may come in different forms [PMID 15821883].
